Cluster C19MC in Pre-Eclampsia Development
The Role of Cluster C19MC in Pre-Eclampsia Development. Ilona Jaszczuk, et al. Int J Mol Sci. 2022 Nov;23(22):13836. PMC9699419, F2

The role of selected C19MC miRNAs in the regulation of trophoblast development and the maternal immune response [,,,,,,,,,]. PRKG1—protein kinase, cGMP- dependent, regulatory, type 1; PAPPA—pappalysin 1, pregnancy-associated plasma protein A; MMP2—matrix metalloproteinase 2; CXCL6—chemokine, CXC motif, ligand 6; NR4A2—nuclear receptor subfamily 4, group A, member 2; FOXL2—forkhead transcription factor FOXL2; hCYP19A1—human cytochrome P450, family 19, subfamily A, polypeptide 1; TNFAIP3—tumor necrosis factor-alpha-induced protein 3; Rap1b-Ras-MAPK pathway-RAS-related protein Rap1b-Ras-mitogen-activated protein kinases pathway; NLRP3—NLR family, pyrin domain-containing 3.

Possible Homo sapiens genes, matched automatically to the figure's text: FOXL2, NR4A2, PAPPA, MMP2, CXCL6, TNFAIP3, NLRP3
